Reaction: D-methionine [side 1] + H(+) [side 1] + ADP [side 1] + phosphate [side 1] = D-methionine [side 2] + ATP [side 1] + H2O [side 1]
Mass and charge balanced. Transport between compartments.

The same reaction in each source database:
- BiGG: ADP C10H12N5O10P2 [cytosol] + H+ [cytosol] + D-Methionine [cytosol] + Phosphate [cytosol] = ATP C10H12N5O13P3 [cytosol] + H2O H2O [cytosol] + D-Methionine [extracellular]
- BiGG: ADP C10H12N5O10P2 [cytosol] + H+ [cytosol] + D-Methionine [cytosol] + Phosphate [cytosol] = ATP C10H12N5O13P3 [cytosol] + H2O H2O [cytosol] + D-Methionine [periplasm]
- MetaCyc: H2O [inside] + ATP [inside] + D-methionine [outside] => phosphate [inside] + ADP [inside] + D-methionine [inside] + H+ [inside]
- ModelSEED: H2O [inside] + ATP [inside] + D-Methionine [outside] = ADP [inside] + Phosphate [inside] + H+ [inside] + D-Methionine [inside]
- VMH: Water [cytosol] + ATP [cytosol] + D-Methionine [extracellular] => h [cytosol] + ADP [cytosol] + hydrogenphosphate [cytosol] + D-Methionine [cytosol]
- VMH: Water [cytosol] + ATP [cytosol] + D-Methionine [periplasm] => h [cytosol] + ADP [cytosol] + hydrogenphosphate [cytosol] + D-Methionine [cytosol]

Names: D-methionine transport via ABC system; D-methionine transport via ABC system (periplasm); D-Methionine-ABC transport; METDabc; TRANS-RXN0-202.cp; transport of d-methionine (primary active atp); ABC-type methionine transporter
EC numbers: 7.4.2.11 (ABC-type methionine transporter); 7.4.2.j
Source identifiers: BiGG METDabc, BiGG METDabcpp, MetaCyc TRANS-RXN0-202, ModelSEED rxn05183, ModelSEED rxn08910, VMH METDabc, VMH METDabcpp
MetaNetX MNXR101472
